Relations of Homo sapiens RBP4 in HumanCyc, through Pathway Commons
These relations were computed from reaction records, so a cited paper may support only one of the underlying steps.

RBP4 catalyses a step that follows the step catalysed by CES1 [PMID 2444024, 9490062]; CES2 [PMID 2444024]; CES4A [PMID 2444024]; CES5A [PMID 2444024]; DHRS3 [PMID 2444024, 9705317]; DHRS4 [PMID 2444024]; DHRS9 [PMID 2444024, 12618084]; LIPC [PMID 2444024]; PNLIP [PMID 2444024, 10769148]; RDH10 [PMID 2444024, 12407145]; RDH11 [PMID 2444024, 12036956]; RDH12 [PMID 2444024, 12226107]; RDH8 [PMID 2444024, 10753906]; RETSAT [PMID 2444024].
RBP4 catalyses a step that precedes the step catalysed by ADH7 [PMID 2444024]; HSD17B6 [PMID 2444024]; RBP1 [PMID 2444024, 7199377]; RBP2 [PMID 1542003, 2444024]; RBP5 [PMID 2444024]; RDH16 [PMID 2444024, 9677409]; SDR16C5 [PMID 2444024, 18926804].